Afamin (gene AFM, UniProt P43652, HMDBP14625); also called Alpha-albumin, Alpha-Alb

Organism: Homo sapiens
Specific function: Functions as carrier for hydrophobic molecules in body fluids (Probable). Essential for the solubility and activity of lipidated Wnt family members, including WNT1, WNT2B, WNT3, WNT3A, WNT5A, WNT7A, WNT7B, WNT8, WNT9A, WNT9B, WNT10A and WNT10B (PubMed:26902720). Binds vitamin E (PubMed:15952736, PubMed:12463752). May transport vitamin E in body fluids under conditions where the lipoprotein system is not sufficient (PubMed:15952736). May be involved in the transport of vitamin E across the blood-brain barrier (PubMed:19046407).
Domains: Serum_albumin (PF00273)

Gene Ontology:
Biological process: vitamin transport; protein transport within extracellular region; protein stabilization
Cellular component: extracellular vesicular exosome; blood microparticle; extracellular space; extracellular region; cytoplasm
Molecular function: vitamin E binding; zinc ion binding; fatty acid binding

References:
PMID 19159218, PMID 14702039, PMID 15815621, PMID 15489334, PMID 16335952, PMID 14760718, PMID 16740002, PMID 19838169, PMID 7517938, PMID 7875606, PMID 21269460, PMID 19139490, PMID 19046407, PMID 26902720, PMID 8755513, PMID 15952736, PMID 12463752, PMID 29153507